Data on one enzyme class from the literature (BRENDA)
Reaction: 3-dimethylallyl-4-hydroxymandelate + O2 = 3-dimethylallyl-4-hydroxybenzoate + CO2 + H2O

Natural substrates and products:
- 3-dimethylallyl-4-hydroxymandelate + O2 -> 3-dimethylallyl-4-hydroxybenzoate + CO2 + H2O; Streptomyces roseochromogenus, Streptomyces roseochromogenus DS 12976, Streptomyces roseochromogenus subsp. oscitans, Streptomyces roseochromogenus subsp. oscitans DS 12.976 [Pojer 2003, Pojer 2002]

Metals and ions:
- Fe2+ (a non-heme iron enzyme, Fe2+ is required for enzyme activity. Replacement of Fe2+ with other monovalent or divalent metal ions (1 mM Cu+, Zn2+, Mg2+, or Mn2+) results in almost complete (95-98%) loss of enzymatic activity); Streptomyces roseochromogenus [Pojer 2003]

Activators (+):
- the enzyme is not stimulated by addition of 2-oxoglutarate; Streptomyces roseochromogenus [Pojer 2003]

Subunits:
- x * 30500, calculated from amino acid sequence; Streptomyces roseochromogenus [Pojer 2003]

Cloning:
- expressed in Escherichia coli BL21(DE3) cells; Streptomyces roseochromogenus [Pojer 2003]
- expressed in Escherichia coli XL-1 Blue MRF' cells; Streptomyces roseochromogenus subsp. oscitans [Pojer 2002]

Purification:
- glutathione-Sepharose column chromatography; Streptomyces roseochromogenus [Pojer 2003]

Enzyme: EC 1.13.12.23: 4-hydroxy-3-prenylbenzoate synthase.
Class: Oxidoreductases > Acting on single donors with incorporation of molecular oxygen (oxygenases) > With incorporation of one atom of oxygen (internal monooxygenases or internal mixed-function oxidases)
Synonyms: CloR, novR
KEGG pathways: Biosynthesis of secondary metabolites; Novobiocin biosynthesis
MetaCyc pathways: 4-hydroxy-3-prenylbenzoate biosynthesis
Protein:
- cloR (Q8GHB1); Streptomyces roseochromogenus, Streptomyces roseochromogenus DS 12976, Streptomyces roseochromogenus subsp. oscitans, Streptomyces roseochromogenus subsp. oscitans DS 12.976 [Pojer 2003, Pojer 2002]
Names used:
- CloR; Streptomyces roseochromogenus, Streptomyces roseochromogenus subsp. oscitans [Pojer 2003, Pojer 2002]
- novR; Streptomyces roseochromogenus subsp. oscitans [Pojer 2002]

References:
[Pojer 2003] Pojer, F.; Kahlich, R.; Kammerer, B.; Li, S.M.; Heide, L. CloR, a bifunctional non-heme iron oxygenase involved in clorobiocin biosynthesis (2003), J. Biol. Chem., 278, 30661-30668 .
[Pojer 2002] Pojer, F.; Li, S.M.; Heide, L. Molecular cloning and sequence analysis of the clorobiocin biosynthetic gene cluster new insights into the biosynthesis of aminocoumarin antibiotics (2002), Microbiology, 148, 3901-3911 .